hsa-miR-548ac
Mus musculus, miRTarBase

Content: experimentally tested microRNA to target interactions; genes are those of the organism named

Weak evidence from HITS-CLIP聽, PMID 24038734 (1):
H6pd
